2,4-xylenol degradation to protocatechuate (MetaCyc pathway; reactions matched in BKMS-react)

-  (EC 1.14.13): 4-Hydroxyisophthalate + Oxygen + NADPH + H+ <=> 3,4-Dihydroxybenzoate + H2O + NADP+ + CO2
   note: natural substrates
   ids: MetaCyc RXN-16974
- no enzyme assigned: 2,4-xylenol + H2O + oxidized electron carrier = 4-hydroxy-3-methylbenzyl alcohol + reduced two electron carrier
   note: natural substrates, generic
   ids: MetaCyc RXN-16967
- no enzyme assigned: 4-hydroxy-3-methylbenzyl alcohol + oxidized electron carrier = 4-hydroxy-3-methylbenzaldehyde + reduced two electron carrier
   note: natural substrates, generic
   ids: MetaCyc RXN-16968
-  (EC 1.1): 4-hydroxy-3-(hydroxymethyl)-benzoate + oxidized electron carrier = 3-formyl-4-hydroxybenzoate + reduced two electron carrier
   note: natural substrates, generic
   ids: MetaCyc RXN-16972
-  (EC 1.14.13.M11): 4-hydroxy-3-methylbenzoate + dioxygen + NADPH + H+ = 4-hydroxy-3-(hydroxymethyl)-benzoate + NADP+ + H2O
   note: natural substrates
   ids: MetaCyc RXN-16971
- 4-hydroxybenzaldehyde dehydrogenase (NADP+) (EC 1.2.1.96): 4-hydroxy-3-methylbenzaldehyde + NADP+ + H2O = 4-hydroxy-3-methylbenzoic acid + NADPH + H+
   note: natural substrates
   ids: MetaCyc RXN-16970; SABIO-RK 15065; BRENDA BS433281
-  (EC 1.2.1): 3-formyl-4-hydroxybenzoate + NAD+ + H2O = 4-hydroxyisophthalate + NADH + H+
   note: natural substrates
   ids: MetaCyc RXN-16973
Gene names in square brackets are Swiss-Prot proteins with that EC number.